DTTP biosynthesis in Rhodopirellula baltica (strain DSM 10527 / NCIMB 13988 / SH1)

Class: Pyrimidine metabolism

Member: Thymidylate synthase, gene thyA (RB12614), UniProt Q7UID0, EC 2.1.1.45
  dUMP + (6R)-5,10-methylene-5,6,7,8-tetrahydrofolate = 7,8-dihydrofolate + dTMP [RHEA:12104]
  Location: Cytoplasm
  Function: Catalyzes the reductive methylation of 2'-deoxyuridine-5'-monophosphate (dUMP) to 2'-deoxythymidine-5'-monophosphate (dTMP) while utilizing 5,10-methylenetetrahydrofolate (mTHF) as the methyl donor and reductant in the reaction, yielding dihydrofolate (DHF) as a by-product. This enzymatic reaction provides an intracellular de novo source of dTMP, an essential precursor for DNA biosynthesis.
  Evidence for the pathway: by sequence model
